Curated chemical-gene interactions, Comparative Toxicogenomics Database
Organism: Homo sapiens

Interactions in context:
- CES1 protein affects the metabolism of the compound (PMID 12837533)
- CYP1A1 protein affects the chemical synthesis of the compound (PMID 11409192)
- CYP1A1 protein results in increased oxidation of the compound (PMID 17159769)
- CYP2B6 protein affects the chemical synthesis of the compound (PMID 11409192)
- CYP2E1 protein affects the chemical synthesis of the compound (PMID 11409192)
- CYP2E1 protein results in increased oxidation of the compound (PMID 17159769)

Compound: 2-nitrophenol (MeSH C045573)
